Organism: Acidovorax sp. (strain JS42)

Sub-pathway: biotin from 7,8-diaminononanoate
Step 2 of 2: Biotin synthase, gene bioB (Ajs_2045), UniProt A1W7J6, EC 2.8.1.6
  (4R,5S)-dethiobiotin + (sulfur carrier)-SH + 2 reduced [2Fe-2S]-[ferredoxin] + 2 S-adenosyl-L-methionine = (sulfur carrier)-H + biotin + 2 5'-deoxyadenosine + 2 L-methionine + 2 oxidized [2Fe-2S]-[ferredoxin] [RHEA:22060]
  Cofactors: [4Fe-4S] cluster, [2Fe-2S] cluster
  Evidence for the pathway: by sequence model

Pathway: biotin biosynthesis (cofactor biosynthesis) in Acidovorax sp. (strain JS42).
